Reaction: L-adenosylselenohomocysteine + CH3-R = L-adenosylselenomethionine + R
Not balanced or not checked.

The same reaction in each source database:
- KEGG: R + Se-Adenosylselenomethionine <=> CH3-R + Se-Adenosyl-L-selenohomocysteine
- ModelSEED: Se-Adenosylselenomethionine + R = Se-Adenosylselenohomocysteine + CH3-R

Names: R04939
EC numbers: 2.1.1.-
Source identifiers: KEGG R04939, ModelSEED rxn06818
MetaNetX MNXR109236
